EC 1.5.1.20: methylenetetrahydrofolate reductase [NAD(P)H] (BRENDA) (part 2 of 6)

Blom, H.J. Mutated 5,10-methylenetetrahydrofolate reductase and moderate hyperhomocysteinaemia (1998), Eur. J. Pediatr., 157, 131-134.
Organisms: Homo sapiens
Natural substrates and products: 5,10-methylenetetrahydrofolate + reduced acceptor -> 5-methyltetrahydrofolate + oxidized acceptor (homocysteine metabolism)
Substrates and products: 5,10-methylenetetrahydrofolate + reduced acceptor -> 5-methyltetrahydrofolate + oxidized acceptor
Variants: C677T mutation in the coding region of the gene, which replaces a conserved alanine by valine residue in enzyme with reduced activity, increased risk for cardiovascular disease, homozygosity results in a thermolabile enzyme and homocysteinaemia
Application: medicine (mutation in gene for methylenetetrahydrofolate reductase is a cause of moderate homocysteinaemia, which is a risk factor for arteriosclerosis and thrombosis, patients with MTHFR deficiency have low methionine concentrations in plasma)

McNulty, H.; McKinley, M.C.; Wilson, B.; McPartlin, J.; Strain, J.J.; Weir, D.G.; Scott, J.M. Impaired functioning of thermolabile methylenetetrahydrofolate reductase is dependent on riboflavin status: Implications for riboflavin requirements (2002), Am. J. Clin. Nutr., 76, 436-441.
Organisms: Homo sapiens
Protein: healthy men and women aged 19-63 years
Natural substrates and products: 5,10-methylenetetrahydrofolate + reduced acceptor -> 5-methyltetrahydrofolate + oxidized acceptor (supply of the folate needed for the metabolism of homocysteine: 5-methyltetrahydrofolate is required for the methylation of homocysteine to methionine)
Substrates and products: 5,10-methylenetetrahydrofolate + reduced acceptor -> 5-methyltetrahydrofolate + oxidized acceptor (forward reaction: reduced acceptor is FADH2)
Cofactors: FAD (requires FAD as cofactor); FADH2
Variants: C677T mutation of the gene for methylenetetrahydrofolate reductase: thermolabile enzyme with reduced activity, due to the loss of its riboflavin cofactor, homozygous genotype TT is associated with an increase in plasma total homocysteine, 12% of the healthy white population with this polymorphism

Engbersen, A.M.T.; Franken, D.G.; Boers, G.H.J.; Stevens, E.M.B.; Trijbels, F.J.M.; Blom, H.J. Thermolabile 5,10-methylenetetrahydrofolate reductase as a cause of mild hyperhomocysteinemia (1995), Am. J. Hum. Genet., 56, 142-150.
Organisms: Homo sapiens
Natural substrates and products: 5,10-methylenetetrahydrofolate + reduced acceptor -> 5-methyltetrahydrofolate + oxidized acceptor (homocysteine metabolism; product: 5-methyltetrahydrofolate is the main form of circulating folate); 5,10-methylenetetrahydrofolate + reduced acceptor -> 5-methyltetrahydrofolate + oxidized acceptor (physiological direction is the 5-methyltetrahydrofolate formation; product: 5-methyltetrahydrofolate is the main form of circulating folate); 5,10-methylenetetrahydrofolate + reduced acceptor -> 5-methyltetrahydrofolate + oxidized acceptor (remethylation of homocysteine to methionine; product: 5-methyltetrahydrofolate is the main form of circulating folate)
Substrates and products: 5,10-methylenetetrahydrofolate + reduced acceptor -> 5-methyltetrahydrofolate + oxidized acceptor (reverse reaction: menadione as electron acceptor)
Cofactors: FAD (enzyme activity depends on the concentration of its cofactor FAD: maximum activity at 0.05 mM FAD)
Inhibitors (-): S-adenosylmethionine
KM: 0.019 mM for 5-methyltetrahydrofolate
Specific activity: values of healthy and homocysteinemic humans before and after heat inactivation, specific activity of thermolabile variant of enzyme in homozygotes is 50% of normal enzyme
Source tissue: lymphocyte
Temperature optimum: 37 °C (assay at)
Thermal stability: activity of enzyme from healthy and homocysteinemic humans after heat inactivation, the latter with a more thermolabile enzyme: residual activity in homozygotes is lower than 30% compared with 50% in control subjects; 40 °C (5 min, 17% loss of activity); 46 °C (5 min, 53% loss of activity); 49 °C (5 min, 70% loss of activity)
Application: medicine (deficiency and thermolability of enzyme as cause of mild homocysteinemia with premature vascular disease)

Rosenblatt, D.S.; Lue-Shing, H.; Matiaszuk, N.; Low-Nang, L.; Arzoumanian, A.; Cooper, B.A. Thermolability of residual methylene-tetrahydrofolate reductase (MR) activity, methionine synthase activity and methyl-cobalamin levels in cultured fibroblasts from patients with MR deficiency (1993), Adv. Exp. Med. Biol., 338, 703-706.
Organisms: Homo sapiens
Substrates and products: 5,10-methylenetetrahydrofolate + reduced acceptor -> 5-methyltetrahydrofolate + oxidized acceptor
Source tissue: skin fibroblast
Application: medicine (methylenetetrahydrofolate reductase deficiency causes homocystinuria)

Kluijtmans, L.A.J.; den Heijer, M.; Reitsma, P.H.; Heil, S.G.; Blom, H.J.; Rosendaal, F.R. Thermolabile methylenetetrahydrofolate reductase and factor V Leiden in the risk of deep-vein thrombosis (1998), Thromb. Haemost., 79, 254-258.
Organisms: Homo sapiens
Natural substrates and products: 5,10-methylenetetrahydrofolate + reduced acceptor -> 5-methyltetrahydrofolate + oxidized acceptor (remethylation of homocysteine to methionine)
Substrates and products: 5,10-methylenetetrahydrofolate + reduced acceptor -> 5-methyltetrahydrofolate + oxidized acceptor
Variants: homozygous C677T mutation in the MTHFR gene, resulting in a conserved amino acid change from alanine to valine: enzyme with reduced activity and higher thermolability, elevated plasma homocysteine concentrations, but no genetic risk factor for deep-vein thrombosis, irrespective of factor V Leiden genotype
Application: medicine (methylenetetrahydrofolate reductase deficiency as cause of homocysteinuria)

Roje, S.; Wang, H.; McNeil, S.D.; Raymond, R.K.; Appling, D.R.; Shachar-Hill, Y.; Bohnert, H.J.; Hanson, A.D. Isolation, characterization, and functional expression of cDNAs encoding NADH-dependent methylenetetrahydrofolate reductase from higher plants (1999), J. Biol. Chem., 274, 36089-36096.
Organisms: Arabidopsis sp., Escherichia coli, Zea mays
Protein: ecotype Columbia, expression in Saccharomyces cerevisiae [Arabidopsis sp.]; Q9SE94 (expression in Saccharomyces cerevisiae) [Zea mays]
Natural substrates and products: 5,10-methylenetetrahydrofolate + NADH -> 5-methyltetrahydrofolate + NAD+ [Escherichia coli]; 5,10-methylenetetrahydrofolate + NADH <=> 5-methyltetrahydrofolate + NAD+ (folate-mediated one-carbon metabolism) [Arabidopsis sp., Zea mays]
Substrates and products: 5,10-methylenetetrahydrofolate + reduced acceptor <=> 5-methyltetrahydrofolate + oxidized acceptor (reverse reaction: menadione as electron acceptor) [Escherichia coli, Arabidopsis sp., Zea mays]; 5,10-methylenetetrahydrofolate + reduced acceptor <=> 5-methyltetrahydrofolate + oxidized acceptor (prefers NADH as reductant) [Escherichia coli]; 5,10-methylenetetrahydrofolate + reduced acceptor <=> 5-methyltetrahydrofolate + oxidized acceptor (forward reaction: strong preference of NADH over NADPH) [Arabidopsis sp., Zea mays]
Cofactors: NADH [Escherichia coli]; NADH (strong preference of NADH over NADPH as reductant) [Arabidopsis sp., Zea mays]
Activators (+): S-adenosylmethionine (stimulates) [Arabidopsis sp.]
Inhibitors (-): not inhibited by S-adenosylmethionine [Arabidopsis sp., Escherichia coli, Zea mays]
Specific activity: 6.92 µmol/min/mg (recombinant enzyme) [Arabidopsis sp.]
Localisation: cytosol [Arabidopsis sp., Zea mays]
Source tissue: leaf [Arabidopsis sp., Zea mays]; root [Arabidopsis sp., Zea mays]
Subunits: x * 66400, calculated from the nucleotide sequence [Zea mays]; dimer (2 * 66000, SDS-PAGE) [Arabidopsis sp.]; homotetramer (4 * 33000) [Escherichia coli]
Molecular weight: 33000 Da (4 * 33000) [Escherichia coli]; 66000 Da (2 * 66000, SDS-PAGE) [Arabidopsis sp.]; 66400 Da (x * 66400, calculated from the nucleotide sequence) [Zea mays]; 141000 Da (gel filtration) [Arabidopsis sp.]
Temperature optimum: 37 °C (assay at) [Escherichia coli, Arabidopsis sp., Zea mays]
Storage: on ice, 3 h, loss of about 50% of activity [Arabidopsis sp.]
Cloning: two MTHFR genes, a cDNAs encoding functional MTHFR is cloned, sequenced and expressed in Saccharomyces cerevisiae [Zea mays]; two MTHFR genes, two cDNAs encoding functional MTHFRs are cloned, sequenced and expressed in Saccharomyces cerevisiae at high levels [Arabidopsis sp.]
Purification: 643fold purification of recombinant enzyme, expressed in Saccharomyces cerevisiae [Arabidopsis sp.]

Yamada, K.; Chen, Z.; Rozen, R.; Matthews, R.G. Effects of common polymorphisms on the properties of recombinant human methylenetetrahydrofolate reductase (2001), Proc. Natl. Acad. Sci. USA, 98, 14853-14858.
Organisms: Escherichia coli, Homo sapiens
Natural substrates and products: 5,10-methylenetetrahydrofolate + NADPH -> 5-methyltetrahydrofolate + NADP+ (physiological NADPH-CH2-H4folate oxidoreductase activity; product: 5-methyltetrahydrofolate is the major methyl donor for the conversion of homocysteine to methionine) [Homo sapiens]
Substrates and products: 5,10-methylenetetrahydrofolate + reduced acceptor -> 5-methyltetrahydrofolate + oxidized acceptor (forward reaction: NADPH as reduced acceptor) [Escherichia coli, Homo sapiens]; 5,10-methylenetetrahydrofolate + reduced acceptor -> 5-methyltetrahydrofolate + oxidized acceptor (forward reaction: NADH as reduced acceptor) [Escherichia coli]
Cofactors: FAD (flavoprotein with FAD as cofactor) [Escherichia coli, Homo sapiens]; FAD (FAD is essential for electron transfer between NADH and methylenetetrahydrofolate) [Escherichia coli]; NADH [Escherichia coli]; NADPH [Escherichia coli, Homo sapiens]
Inhibitors (-): S-adenosylmethionine (strong, reversible allosteric inhibition, prevented by S-adenosylhomocysteine) [Homo sapiens]
Specific activity: 12.4 µmol/min/mg (recombinant enzyme) [Homo sapiens]
Variants: A177V (enzyme with decreased affinity for its FAD cofactor) [Escherichia coli]; A222V (most frequent genetic cause of mild hyperhomocysteinemia, enzyme with enhanced propensity to dissociate into monomers and to lose its FAD cofactor on dilution, increased thermolability of enzyme activity) [Homo sapiens]; E429A (A1298C mutation of the MTHRF gene, enzyme with indistinguishable properties from the wild-type) [Homo sapiens]; C677T mutation in MTHFR gene is a polymorphism which leads to the substitution of Ala-222 by valine [Homo sapiens]; A1298C mutation of the MTHFR gene, which leads to the substitution of Glu-429 by alanine [Homo sapiens]
Subunits: dimer [Homo sapiens]; homotetramer (4 * 33000) [Escherichia coli]
Molecular weight: 33000 Da (4 * 33000) [Escherichia coli]
Thermal stability: thermolability is enhanced when the FAD cofactor dissociates form enzyme [Homo sapiens]
Stability: methyltetrahydrofolate and S-adenosylmethionine protects enzyme from the loss of FAD after dilution [Escherichia coli, Homo sapiens]
Cloning: expression of recombinant human MTHFR at high levels in Sf9 cells from Spodoptera frugiperda by using a baculovirus expression system [Homo sapiens]
Purification: 62fold purification of recombinant enzyme, expressed in Sf9 cells from Spodoptera frugiperda [Homo sapiens]
Application: medicine (C677T mution of MTHRF gene is the most frequent genetic cause of mild hyperhomocysteinemia, a risk factor for cardiovascular disease) [Homo sapiens]

Trimmer, E.E.; Ballou, D.P.; Ludwig, M.L.; Matthews, R.G. Folate activation and catalysis in methylenetetrahydrofolate reductase from Escherichia coli: Roles for aspartate 120 and glutamate 28 (2001), Biochemistry, 40, 6216-6226.
Organisms: Escherichia coli
Reaction and mechanism: 5-methyltetrahydrofolate + NAD(P)+ = 5,10-methylenetetrahydrofolate + NAD(P)H + H+ (ping-pong bi-bi mechanism, in which NAD(P)+ release precedes the binding of methylenetetrahydrofolate)
Natural substrates and products: 5,10-methylenetetrahydrofolate + NADH -> 5-methyltetrahydrofolate + NAD+ (physiological direction is the 5-methyltetrahydrofolate formation by transfer of reducing equivalents from NADH to the enzyme-bound FAD and from reduced FAD to methylenetetrahydrofolate)
Substrates and products: 5,10-methylenetetrahydrofolate + reduced acceptor <=> 5-methyltetrahydrofolate + oxidized acceptor (reverse reaction: menadione as electron acceptor); 5,10-methylenetetrahydrofolate + reduced acceptor <=> 5-methyltetrahydrofolate + oxidized acceptor (forward reaction: NADH as reduced acceptor); catalytic mechanism, Asp-120 and Glu-28 at the flavin active site are relevant to catalysis, Asp-120: located near the enzyme-bound FAD, role in catalysis of folate reduction and in stabilization of the folate intermediate 5-iminium cation, Glu-28: located near N10 of the folate, general acid catalyst to aid in 5-iminium cation formation
Cofactors: FAD (flavoprotein with FAD as cofactor); NADH
KM: 0.0005 mM for 5,10-methylenetetrahydrofolate (wild-type enzyme); 0.005 mM for NADH (D120N mutant enzyme); 0.02 mM for NADH (wild-type enzyme); 0.027 mM for 5,10-methylenetetrahydrofolate (D120N mutant enzyme); 0.085 mM for 5-methyltetrahydrofolate (wild-type enzyme); 0.16 mM for 5-methyltetrahydrofolate (D120N mutant enzyme)
Variants: D120N (mutant with 150fold decreased activity in the physiological NADH-CH2-H4folate oxidoreductase reaction, enzyme is reduced by NADH 30% more rapidly than the wild-type enzyme, it binds methylenetetrahydrofolate in its ring-closed form, but no conversion to the 5-iminium cation, enzyme-bound FAD is more easily reduced and more difficult reoxidized than FAD of wild-type enzyme); E28Q (mutant enzyme is unable to catalyze reduction of methylenetetrahydrofolate and is inactive in the physiological NADH-CH2-H4folate oxidoreductase reaction, it binds methyltetrahydrofolate, but reduces not the FAD cofactor, 240fold decrease in NADH-menadione oxidoreductase activity)
Cloning: expression of the D120N and E28Q mutant plasmids in Escherichia coli strain AB 1909
Purification: purification of wild-type and histidine-tagged D120N and E28Q mutant enzymes

Raymond, R.K.; Kastanos, E.K.; Appling, D.R. Saccharomyces cerevisiae expresses two genes encoding isoenzymes of methylenetetrahydrofolate reductase (1999), Arch. Biochem. Biophys., 372, 300-308.
Organisms: Saccharomyces cerevisiae, Saccharomyces cerevisiae DAY4, Schizosaccharomyces pombe
Protein: two isoenzymes, encoded by the genes MET12 and MET13 [Saccharomyces cerevisiae, Saccharomyces cerevisiae DAY4]
Natural substrates and products: 5,10-methylenetetrahydrofolate + NADPH -> 5-methyltetrahydrofolate + NADP+ (enzyme encoded by MET13 produces 5-methyltetrahydrofolate used for methylation of homocysteine for methionine biosynthesis in vivo, NADPH is the likely natural reductant) [Saccharomyces cerevisiae, Saccharomyces cerevisiae DAY4]
Substrates and products: 5,10-methylenetetrahydrofolate + reduced acceptor <=> 5-methyltetrahydrofolate + oxidized acceptor (equilibrium lies far in favor of 5-methyltetrahydrofolate formation) [Saccharomyces cerevisiae, Saccharomyces cerevisiae DAY4]; 5,10-methylenetetrahydrofolate + reduced acceptor <=> 5-methyltetrahydrofolate + oxidized acceptor (forward reaction: NADPH as reduced acceptor) [Saccharomyces cerevisiae, Saccharomyces cerevisiae DAY4]; reverse reaction: menadione and 2,6-dichlorophenolindophenol and NADP+ are not effective as electron acceptor [Saccharomyces cerevisiae, Saccharomyces cerevisiae DAY4]
Cofactors: flavin (flavin-dependent enzyme) [Saccharomyces cerevisiae]
Inhibitors (-): menadione (inhibits enzyme activity in yeast extracts) [Saccharomyces cerevisiae]; gene contains a putative S-adenosylmethionione binding sequence, that is inhibitory in eukaryotic MTHFR [Saccharomyces cerevisiae]
Specific activity: 0.000094 µmol/min/mg (wild-type, cell extract) [Saccharomyces cerevisiae]
Variants: mutant strain RRY1 with single disruption of MET13 and strain RRY3 with double disruption of both MET12 and MET13, but not strain RRY2 with single disruption of MET12, result in loss of MTHFR activity and methionine auxothrophy, they can be complemented by overexpression of the human enzyme, but not by overexpression of the Escherichia coli metF gene [Saccharomyces cerevisiae]
Temperature optimum: 37 °C (assay at) [Saccharomyces cerevisiae]
Cloning: cloning, disruption and expression of the two genes MET12 and MET13 encoding isoenzymes of MTHFR, MET12 is located on chromosome XVI and encodes a 657 amino acids protein, MET13 is located on chromosome VII, encodes a 599 amino acids protein and is responsible for most of the activity in cell, expression in Escherichia coli BL21 [Saccharomyces cerevisiae]

Rozen, R. Methylenetetrahydrofolate reductase: a link between folate and riboflavin? (2002), Am. J. Clin. Nutr., 76, 301-302.
Organisms: Homo sapiens
Natural substrates and products: in patients with defects in the enzyme the homocysteine concentrations are increased, hyperhomocysteinemia elevates the risk for cardiovascular disease
Cofactors: FAD
Source tissue: lymphocyte
Variants: C677T nucleotide polymorphism, thermolabile, homozygotic persons show hyperhomocysteinemia, the homocysteine level can be reduced by riboflavin supplementation which might be useful in therapy of hyperhomocysteinemia, the mutantion affects the vitamin metabolism
Stability: folate and FAD stabilize the polymorphic mutant enzyme
Names used: methylenetetrahydrofolate reductase; MTHFR

Hettmann, T.; Siddiqui, R.A.; Frey, C.; Santos-Silva, T.; Romao, M.J.; Diekmann, S. Mutagenesis study on amino acids around the molybdenum center of the periplasmic nitrate reductase from Ralstonia eutropha (2004), Biochem. Biophys. Res. Commun., 320, 1211-1219.
Organisms: Cupriavidus necator
Localisation: periplasm
Variants: C181S (inactive mutant enzyme); D196G (inactive mutant enzyme); E197A (mutant enzyme with reduced activity); M182H (inactive mutant enzyme); R421ED196G/E197A (inactive mutant enzyme); R421K (mutant enzyme with reduced activity)

Misra, S.K.; Bhakuni, V. Unique holoenzyme dimers of the tetrameric enzyme Escherichia coli methylenetetrahydrofolate reductase: characterization of structural features associated with modulation of the enzyme's function (2003), Biochemistry, 42, 3921-3928.
Organisms: Escherichia coli
Substrates and products: 5-methyltetrahydrofolate + NADP+ -> 5,10-methylenetetrahydrofolate + NADPH
Cofactors: FAD (enzyme-bound); NADPH
Subunits: dimer (smallest functional unit of the enzyme); alterations in the hydrophobic interactions by 1 M urea lead to dissociation of the native tetramer, resulting in stabilization of enzymatically active holoenzyme dimers, at 3 M urea followed by unfolding of the dimers to denatured monomers along with dissociation of FAD from the enzyme subunits, alterations of the electrostatic interactions by 1.2 M NaCl lead to dissociation of the enzyme into inactive, partially denatured dimers; tetramer (composed of 2 active dimers)
Molecular weight: 66000 Da (dimeric enzyme, gel filtration); 133000 Da (tetrameric enzyme, gel filtration)
Thermal stability: 51 °C (dimeric enzyme, 50% inactivatin at pH 7.2); 58 °C (tetrameric enzyme, 50% inactivatin at pH 7.2)
Cloning: overexpression in strain BL21(DE3)
Purification: recombinant enzyme from strain BL21(DE3)
Renaturation: dissociated enzyme after treatment with 1 M urea, no refolding and renaturation is possible after treatment with 1.2 M NaCl
Names used: 5,10-methylenetetrahydrofolate reductase (FADH2); 5-methylenetetrahydrofolate:NADP+ oxidoreductase; 5-methyltetrahydrofolate:(acceptor) oxidoreductase; methylenetetrahydrofolate reductase; methylenetetrahydrofolate reductase (NADPH); EC 1.7.99.5 included with EC 1.5.1.20; MTHFR

Trimmer, E.E.; Ballou, D.P.; Galloway, L.J.; Scannell, S.A.; Brinker, D.R.; Casas, K.R. Aspartate 120 of Escherichia coli methylenetetrahydrofolate reductase: evidence for major role in folate binding and catalysis and a minor role in flavin reactivity (2005), Biochemistry, 44, 6809-6822.
Organisms: Escherichia coli
Reaction and mechanism: 5-methyltetrahydrofolate + NAD(P)+ = 5,10-methylenetetrahydrofolate + NAD(P)H + H+ (substrate binding and catalyic mechanism involve Asp120, half-reaction mechanisms)
Natural substrates and products: 5-methyltetrahydrofolate + NAD+ <=> 5,10-methylenetetrahydrofolate + NADH
Substrates and products: (6R,S)-5,10-methylenetetrahydrofolate + ? -> ?
Cofactors: FAD (redox properties of enzyme-bound FAD are influenced by Asp120, which electrostatically stabilizes putative 5-iminium cation intermediate during catalysis); NAD+; NADH
Inhibitors (-): methylenetetrahydrofolate; NADH
Ki: 0.014 mM for NADH (recombinant wild-type enzyme, pH 7.2, 4°C, the mutant enzymes all show a Km below 0.0035 mM); 0.061 mM for methylenetetrahydrofolate (recombinant wild-type enzyme, pH 7.2, 4°C)
KM: redox potentials of wild-type and mutant enzymes, kinetic mechanism, and rapid-reaction kinetics for the half-reactions, steady-state kinetics; 0.0004 mM for methylenetetrahydrofolate (recombinant wild-type enzyme, pH 7.2, 4°C); 0.0035 mM for NADH (recombinant wild-type enzyme, pH 7.2, 4°C, the mutant enzymes all show a Km below 0.0035 mM); 0.017 mM for methylenetetrahydrofolate (recombinant mutant D120N, pH 7.2, 4°C); 0.043 mM for methylenetetrahydrofolate (recombinant mutant D120S, pH 7.2, 4°C); 0.099 mM for methylenetetrahydrofolate (recombinant mutant D120A, pH 7.2, 4°C); 0.142 mM for methylenetetrahydrofolate (recombinant mutant D120K, pH 7.2, 4°C); 0.187 mM for methylenetetrahydrofolate (recombinant mutant D120V, pH 7.2, 4°C)
kcat: 0.007 s-1 for methylenetetrahydrofolate (recombinant mutant D120N, pH 7.2, 4°C); 0.011 s-1 for methylenetetrahydrofolate (recombinant mutant D120K, pH 7.2, 4°C); 0.017 s-1 for methylenetetrahydrofolate (recombinant mutant D120V, pH 7.2, 4°C); 0.02 s-1 for methylenetetrahydrofolate (recombinant mutant D120S, pH 7.2, 4°C); 0.022 s-1 for methylenetetrahydrofolate (recombinant mutant D120A, pH 7.2, 4°C); 2.2 s-1 for methylenetetrahydrofolate (recombinant wild-type enzyme, pH 7.2, 4°C)
Variants: D120A (site-directed mutagenesis, decreased catalytic efficiency in the folate oxidative half-reaction, loss of negative charge near the flavin, small increasing effects on the NADH reductive half reaction); D120K (site-directed mutagenesis, decreased catalytic efficiency in the folate oxidative half-reaction, loss of negative charge near the flavin, small increasing effects on the NADH reductive half reaction); D120N (site-directed mutagenesis, decreased catalytic efficiency in the folate oxidative half-reaction, loss of negative charge near the flavin, small increasing effects on the NADH reductive half reaction); D120S (site-directed mutagenesis, decreased catalytic efficiency in the folate oxidative half-reaction, loss of negative charge near the flavin, small increasing effects on the NADH reductive half reaction); D120V (site-directed mutagenesis, decreased catalytic efficiency in the folate oxidative half-reaction, loss of negative charge near the flavin, small increasing effects on the NADH reductive half reaction)
pH optimum: 7.2 (assay at)
Cloning: expression of wild-type and mutant enzymes in Escherichia coli strain AB109 and AB1909-(DE3)7D
Names used: methylenetetrahydrofolate reductase; MTHFR

Roje, S.; Chan, S.Y.; Kaplan, F.; Raymond, R.K.; Horne, D.W.; Appling, D.R.; Hanson, A.D. Metabolic endineering in yeast demonstrates that S-adenosylmethionine controls flux through the methylenetetrahydrofolate reductase reaction in vivo (2002), J. Biol. Chem., 277, 4056-4061.
Organisms: Arabidopsis thaliana, Saccharomyces cerevisiae
Protein: gene met13 [Arabidopsis thaliana]; MET13 (P53128) (gene met13) [Saccharomyces cerevisiae]
Substrates and products: 5,10-methylenetetrahydrofolate + NAD(P)H <=> 5-methyltetrahydrofolate + NAD(P)+ (NADH is the preferred cofactor of the plant enzyme) [Arabidopsis thaliana]; 5,10-methylenetetrahydrofolate + NADH + H+ <=> 5-methyltetrahydrofolate + NAD+ [Arabidopsis thaliana, Saccharomyces cerevisiae]; 5,10-methylenetetrahydrofolate + NADPH <=> 5-methyltetrahydrofolate + NADP+ [Saccharomyces cerevisiae]
Cofactors: wild-type shows no activity with NADH/NAD+ [Saccharomyces cerevisiae]; NAD+ (only active with the chimeric mutant enzyme, not with the wild-type) [Saccharomyces cerevisiae]; NAD+ (recombinant wild-type and chimeric mutant enzymes) [Arabidopsis thaliana]; NADH (only active with the chimeric mutant enzyme, not with the wild-type) [Saccharomyces cerevisiae]; NADH (recombinant wild-type and chimeric mutant enzymes) [Arabidopsis thaliana]; NADP+ [Saccharomyces cerevisiae]; NADP+ (poor cofactor for the recombinant wild-type enzyme, but utilized by the chimeric mutant enzyme with activity equal to the activity with NAD+) [Arabidopsis thaliana]; NADPH (dependent on) [Saccharomyces cerevisiae]; NADPH (poor cofactor for the recombinant wild-type enzyme, but utilized by the chimeric mutant enzyme with activity equal to the activity with NADH) [Arabidopsis thaliana]
Inhibitors (-): 5,10-methylenetetrahydrofolate (substrate inhibition) [Arabidopsis thaliana, Saccharomyces cerevisiae]; no inhibition by S-adenosyl-L-methionine, which is no feed-back regulator of the methyl group biosynthesis pathway in plants [Arabidopsis thaliana]; S-adenosyl-L-methionine (feed-back regulation of the methyl group biosynthesis pathway in vivo, the chimeric mutant enzyme is insensitive to inhibition by S-adenosyl-L-methionine) [Saccharomyces cerevisiae]
Ki: 0.455 mM for 5,10-methylenetetrahydrofolate (recombinant enzyme, with NADPH, pH 7.2) [Saccharomyces cerevisiae]; 0.873 mM for 5,10-methylenetetrahydrofolate (recombinant wild-type enzyme, with NADH, pH 7.2) [Arabidopsis thaliana]
KM: 0.0027 mM for NADH (recombinant wild-type enzyme, pH 7.2) [Arabidopsis thaliana]; 0.0028 mM for NADH (recombinant chimeric mutant enzyme, pH 7.2) [Arabidopsis thaliana, Saccharomyces cerevisiae]; 0.0073 mM for NADPH (recombinant chimeric mutant enzyme, pH 7.2) [Arabidopsis thaliana, Saccharomyces cerevisiae]; 0.011 mM for 5,10-methylenetetrahydrofolate (recombinant enzyme, with NADPH, pH 7.2) [Saccharomyces cerevisiae]; 0.021 mM for NADPH (recombinant enzyme, pH 7.2) [Saccharomyces cerevisiae]; 0.106 mM for 5,10-methylenetetrahydrofolate (recombinant chimeric mutant enzyme, with NADH, pH 7.2) [Arabidopsis thaliana, Saccharomyces cerevisiae]; 0.152 mM for 5,10-methylenetetrahydrofolate (recombinant chimeric mutant enzyme, with NADPH, pH 7.2) [Arabidopsis thaliana, Saccharomyces cerevisiae]; 0.287 mM for 5,10-methylenetetrahydrofolate (recombinant wild-type enzyme, with NADH, pH 7.2) [Arabidopsis thaliana]
Localisation: cytosol [Arabidopsis thaliana]
Variants: construction of a chimeric enzyme comprising the yeast N-terminal domain and the Arabidopsis thaliana C-terminal domain, recombinant expression in and complementation of an enzyme-deficient mutant strain with altered sensitivity to S-adenosyl-L-methionine and altered cofactor specifcity [Arabidopsis thaliana, Saccharomyces cerevisiae]
pH optimum: 7.2 (assay at) [Saccharomyces cerevisiae]
Cloning: expression of chimeric mutant in an enzyme-deficient strain, overexpression of the plant enzyme from Arabidopsis thaliana in an enzyme-deficient strain can complement the mutant and results in 8fold increased accumulation of S-adenosyl-L-methionine, mechanism overview [Saccharomyces cerevisiae]; overexpression of the wild-type enzyme and the chimeric mutant in a Saccharomyces cerevisiae enzyme-deficient strain, complementation of the enzyme-deficient strain, 8fold increased accumulation of S-adenosyl-L-methionine in case of recombinant wild-type expression in yeast, mechanism overview [Arabidopsis thaliana]
Names used: AtMTHFR-1 [Arabidopsis thaliana]; methylenetetrahydrofolate reductase [Arabidopsis thaliana, Saccharomyces cerevisiae]; MTHFR [Saccharomyces cerevisiae]

Naula, N.; Walther, C.; Baumann, D.; Schweingruber, M.E. Two non-complementing genes encoding enzymatically active methylenetertrahydrofolate reductases control methionine requirement in fission yeast Schizosaccharomyces pombe (2002), Yeast, 19, 841-848.
Organisms: Schizosaccharomyces pombe
Protein: genes met9 and met11
Natural substrates and products: 5-methyltetrahydrofolate + NADP+ -> 5,10-methylenetetrahydrofolate + NADPH
Cofactors: FAD
Subunits: x * 69000, met9, SDS-PAGE, x *72100, met11, SDS-PAGE
Molecular weight: 69000 Da (x * 69000, met9, SDS-PAGE, x *72100, met11, SDS-PAGE)
pH optimum: 6.7 (assay at)
Temperature optimum: 37 °C (assay at)
Cloning: enzyme is encoded by the 2 genes met9 and met11, which can complement the double-mutant strain, but they cannot complement for each other in the met9-deficient and met11-mutant, respectively, DNA and amino acid sequence determination and analysis
Names used: methylenetetrahydrofolate reductase

Bonnard, N.; Tresierra-Ayala, A.; Bedmar, E.J.; Delgado, M.J. Molybdate-dependent expression of the periplasmic nitrate reductase in Bradyrhizobium japonicum (2005), Biochem. Soc. Trans., 33, 127-129.
Organisms: Bradyrhizobium japonicum
Metals and ions: Molybdenum (enzyme contains molybdenum. When molybdenum concentrations are limiting, molybdenum is involved in the regulation of the expression of the nap genes: the ModA mutant lacks both the 90000 Da protein corresponding to the NapA component of nitrate reductase, and the membrane-bound 25000 Da c-type cytochrome NaC)
Localisation: periplasm

Brige, A.; Leys, D.; Meyer, T.E.; Cusanovich, M.A.; Van Beeumen, J.J. The 1.25 A resolution structure of the diheme NapB subunit of soluble nitrate reductase reveals a novel cytochrome c fold with a stacked heme arrangement (2002), Biochemistry, 41, 4827-4836.
Organisms: Haemophilus influenzae
Cofactors: heme (the diheme cytochrome NsapB constitutes the small subunit of the nitrate reductase. The two heme groups have nearly parallel heme planes. van der Waals distances with an iron-to-iron distance of 9.9 A. The two propionate side chaind on both heme groups are hydrogen-bonded to each other. The propionates of one of the heme groups are pulled towards the interior of the molecule due to a salt bridge and a number of hydrogen bonds between the propionates and conserved residues)
Localisation: periplasm
Crystal structure: hanging-drop vapor diffusion method. Structure of proteolyzed form of recombinant NapB at 1.25 A resolution

Delgado, M.J.; Bonnard, N.; Tresierra-Ayala, A.; Bedmar, E.J.; Muller, P. The Bradyrhizobium japonicum napEDABC genes encoding the periplasmic nitrate reductase are essential for nitrate respiration (2003), Microbiology, 149, 3395-3403.
Organisms: Bradyrhizobium japonicum, Bradyrhizobium japonicum USDA 110
Protein: USDA110 [Bradyrhizobium japonicum, Bradyrhizobium japonicum USDA 110]
Natural substrates and products: nitrate + reduced acceptor -> nitrite + acceptor (the enzyme is responsible for anaerobic growth of Bradyrhizobium japonicum under nitrate-respiring conditions) [Bradyrhizobium japonicum, Bradyrhizobium japonicum USDA 110]
Substrates and products: nitrate + reduced benzyl viologen -> nitrite + benzyl viologen [Bradyrhizobium japonicum, Bradyrhizobium japonicum USDA 110]; nitrate + reduced methyl viologen -> nitrite + methyl viologen [Bradyrhizobium japonicum, Bradyrhizobium japonicum USDA 110]
Localisation: periplasm [Bradyrhizobium japonicum]
Subunits: napA encodes the catalytic subunit, the napB gene product is a soluble dihaem c and the napC gene product is a membrane-anchored tetrahaem c-type cytochrome, napE encodes a transmembrane protein of unknown function, the napD gene product is a soluble protein which is assumed to play a role in the maturation of NapA [Bradyrhizobium japonicum]

Arnoux, P.; Sabaty, M.; Alric, J.; Frangioni, B.; Guigliarelli, B.; Adriano, J.M.; Pignol, D. Structural and redox plasticity in the heterodimeric periplasmic nitrate reductase (2003), Nat. Struct. Biol., 10, 928-934.
Organisms: Cereibacter sphaeroides
Natural substrates and products: the enzyme is responsible for the first step in the denitrification process
Substrates and products: nitrate + reduced methyl viologen -> nitrite + methyl viologen
Cofactors: heme (the diheme electron transfer small subunit NapB binds to the large subunit with heme II in close proximity to the [4Fe-4S] cluster of NapA. The plasticity of the complex contributes to an efficient electron transfer in the complex from the heme I of NapB to the molybdenum catalytic site of NapA)
Metals and ions: Iron (the diheme electron transfer small subunit NapB binds to the large subunit with heme II in close proximity to the [4Fe-4S] cluster of NapA. The plasticity of the complex contributes to an efficient electron transfer in the complex from the heme I of NapB to the molybdenum catalytic site of NapA); Molybdenum (the diheme electron transfer small subunit NapB binds to the large subunit with heme II in close proximity to the [4Fe-4S] cluster of NapA. The plasticity of the complex contributes to an efficient electron transfer in the complex from the heme I of NapB to the molybdenum catalytic site of NapA)
Localisation: periplasm
Crystal structure: crystal structure determined at a resolution of 3.2 A
Names used: NapAB; respiratory nitrate reductase